Organism: Homo sapiens
Source: UniProt family, family

Members (5):
1. DRAM1, DRAM2, TMEM150A, TMEM150B, TMEM150C

Category: DRAM/TMEM150